Reaction: H2O + Guanosine 3'-phosphate <-> Phosphate + Guanosine (SABIO-RK)

Escherichia coli: acid phosphatase (EC 3.1.3.2), aphA (P0AE22). Source: Biochemical characterization of the class B acid phosphatase (AphA) of Escherichia coli MG1655 (PMID 16297670).
  H2O + Guanosine 3'-phosphate => Phosphate + Guanosine; rate law Michaelis-Menten; recombinant; pH 6, 37 °C; kcat 39 s^-1, Km(Guanosine 3'-phosphate) 1.7e-06 M, concentration(unknown compound) 1.42e-08 M, kcat/Km(Guanosine 3'-phosphate) 2.3e+07 M^-1 s^-1
Rattus norvegicus: nucleotidase (EC 3.1.3.31). Source: A new nucleotidase of rat liver with activity toward 3'-and 5'-nucleotides (PMID 4326159).
  Guanosine 3'-phosphate + H2O => Guanosine + Phosphate; tissue liver; activated by Mg2+; rate law Michaelis-Menten; pH 6.1, 37 °C; Km(Guanosine 3'-phosphate) 0.00024 M, concentration(unknown compound) 0.0004 mg/ml, concentration(Mg2+) 0.02 M, Vmax 9.167e-05 mol s^-1 g^-1